lipoyl(octanoyl) transferase
EC 2.3.1.181
Class: Transferases > Acyltransferases > Transferring groups other than aminoacyl groups
Systematic name: octanoyl-[acyl-carrier protein]:protein N-octanoyltransferase
Also called: LipB; lipoyl (octanoyl)-[acyl-carrier-protein]-protein N-lipoyltransferase; lipoyl (octanoyl)-acyl carrier protein:protein transferase; lipoate/octanoate transferase; lipoyltransferase; octanoyl-[acyl carrier protein]-protein N-octanoyltransferase; lipoyl(octanoyl)transferase; octanoyl-[acyl-carrier-protein]:protein N-octanoyltransferase

[Reaction]
* an octanoyl-[acyl-carrier protein] + a protein = a protein N6-(octanoyl)lysine + an [acyl-carrier protein]

[Reactions in KEGG]
* Lipoyl-[acp] + [Lipoyl-carrier protein]-L-lysine <=> Protein N6-(lipoyl)lysine + Acyl-carrier protein (R07769)
* Octanoyl-[acp] + [Lipoyl-carrier protein]-L-lysine <=> [Protein]-N6-(octanoyl)-L-lysine + Acyl-carrier protein (R07766)
* Octanoyl-[acp] + Lipoyl-carrier protein E2 <=> [Lipoyl-carrier protein E2]-N6-octanoyl-L-lysine + Acyl-carrier protein (R12427)
* Octanoyl-[acp] + Glycine cleavage system H <=> [Glycine cleavage system H]-N6-octanoyl-L-lysine + Acyl-carrier protein (R12428)

[Substrates]
* octanoyl-[acyl-carrier protein]; protein

[Products]
* protein N6-(octanoyl)lysine; [acyl-carrier protein]

[Pathways]
* Lipoic acid metabolism (map00785)
* Metabolic pathways (map01100)

[Comment]
* This is the first committed step in the biosynthesis of lipoyl cofactor. Lipoylation is essential for the function of several key enzymes involved in oxidative metabolism, as it converts apoprotein into the biologically active holoprotein. Examples of such lipoylated proteins include pyruvate dehydrogenase (E2 domain), 2-oxoglutarate dehydrogenase (E2 domain), the branched-chain 2-oxoacid dehydrogenases and the glycine cleavage system (H protein) [2,3]. Lipoyl-ACP can also act as a substrate [4] although octanoyl-ACP is likely to be the true substrate [6]. The other enzyme involved in the biosynthesis of lipoyl cofactor is EC 2.8.1.8, lipoyl synthase. An alternative lipoylation pathway involves EC 6.3.1.20, lipoate---protein ligase, which can lipoylate apoproteins using exogenous lipoic acid (or its analogues).

[Orthologs]
* lipoyl-AMP:Nepsilon-lysine lipoyltransferase / lipoyl(octanoyl) transferase (lipL2, lplA2, K23763)
* lipoyl(octanoyl) transferase (lipM, K23734)
* lipoyl(octanoyl) transferase (lipB, K03801): human LIPT2; Arabidopsis AT1G47578, AT4G31050; E. coli lipB
* lipoyl(octanoyl) transferase 2 (LIPT2, LIP2, K23735): human LIPT2; budding yeast LIP2; Arabidopsis LIP2

[History]
* EC 2.3.1.181 created 2006, modified 2016

[References]
* Nesbitt NM et al. Expression, purification, and physical characterization of Escherichia coli lipoyl(octanoyl)transferase. Protein Expr Purif 39:269-82 (2005) PMID:15642479
* Vanden Boom TJ et al. Lipoic acid metabolism in Escherichia coli: isolation of null mutants defective in lipoic acid biosynthesis, molecular cloning and characterization of the E. coli lip locus, and identification of the lipoylated protein of the glycine cleavage system. J Bacteriol 173:6411-20 (1991) PMID:1655709
* Jordan SW and Cronan JE Jr. A new metabolic link. The acyl carrier protein of lipid synthesis donates lipoic acid to the pyruvate dehydrogenase complex in Escherichia coli and mitochondria. J Biol Chem 272:17903-6 (1997) PMID:9218413
* Zhao X et al. Assembly of the covalent linkage between lipoic acid and its cognate enzymes. Chem Biol 10:1293-302 (2003) PMID:14700636
* Wada M et al. Lipoic acid metabolism in Arabidopsis thaliana: cloning and characterization of a cDNA encoding lipoyltransferase. Plant Cell Physiol 42:650-6 (2001) PMID:11427685
* Perham RN. Swinging arms and swinging domains in multifunctional enzymes: catalytic machines for multistep reactions. Annu Rev Biochem 69:961-1004 (2000) PMID:10966480
